P 34081
Homo sapiens, Comparative Toxicogenomics Database, MeSH C080182

P 34081 results in decreased activity of protein:
- CTSB, CTSL (PMID 30576621)

Effects on cell and tissue processes:
- P 34081 inhibits the reaction [Chalcones analog results in increased negative regulation of mitotic cell cycle DNA replication], in U937 Cells (PMID 30576621)
- P 34081 inhibits the reaction [Chalcones analog results in increased positive regulation of apoptotic process], in U937 Cells (PMID 30576621)
